E2F4-SMAD3
Signalling relations curated in SPIKE. Organism: Homo sapiens.

- Complex with members: E2F4, SMAD3
- Downstream: E2F4-SMAD3 inhibits (-) MYC by transcription regulation [Gomis 2006, PMID 16959612]